Pathway figure: Main pathway of platinum functioning as an antitumor agent
Paper: Bcl-2 family: Novel insight into individualized therapy for ovarian cancer (Review). Jing Yuan, et al. Int J Mol Med. 2020 Oct;46(4):1255-1265. PMC7447322, Figure 2

Caption: The main pathway of platinum functioning as an antitumor agent. Apoptosis is a terminal event in chemotherapy in ovarian cancer. Platinum enters cancer cells by passive diffusion or transport proteins and then undergoes reactions to form structures that facilitate its binding to DNA, forming DNA adducts, which activate several pathways and eventually induce mitochondrion-mediated apoptosis.
